Organism: Homo sapiens

Subunits
Telomeric repeat-binding factor 2 (TERF2, UniProt Q15554). Binds the telomeric double-stranded 5'-TTAGGG-3' repeat and plays a central role in telomere maintenance and protection against end-to-end fusion of chromosomes. In addition to its telomeric DNA-binding role, required to recruit a number of factors and enzymes required for telomere protection, including the shelterin complex, TERF2IP/RAP1 and DCLRE1B/Apollo. Component of the shelterin complex (telosome) that is involved in the regulation of telomere length and protection. Shelterin associates with arrays of double-stranded 5'-TTAGGG-3' repeats added by telomerase and protects chromosome ends; without its protective activity, telomeres are no longer hidden from the DNA damage surveillance and chromosome ends are inappropriately processed by DNA repair pathways. Together with DCLRE1B/Apollo, plays a key role in telomeric loop (T loop) formation by generating 3' single-stranded overhang at the leading end telomeres: T loops have been proposed to protect chromosome ends from degradation and repair. Required both to recruit DCLRE1B/Apollo to telomeres and activate the exonuclease activity of DCLRE1B/Apollo. Preferentially binds to positive supercoiled DNA. Together with DCLRE1B/Apollo, required to control the amount of DNA topoisomerase (TOP1, TOP2A and TOP2B) needed for telomere replication during fork passage and prevent aberrant telomere topology. Recruits TERF2IP/RAP1 to telomeres, thereby participating in to repressing homology-directed repair (HDR), which can affect telomere length.
X-ray repair cross-complementing protein 5 (XRCC5, UniProt P13010), EC 3.6.4.-. Single-stranded DNA-dependent ATP-dependent helicase. Has a role in chromosome translocation. The DNA helicase II complex binds preferentially to fork-like ends of double-stranded DNA in a cell cycle-dependent manner. It works in the 3'-5' direction. Binding to DNA may be mediated by XRCC6. Involved in DNA non-homologous end joining (NHEJ) required for double-strand break repair and V(D)J recombination. The XRCC5/6 dimer acts as regulatory subunit of the DNA-dependent protein kinase complex DNA-PK by increasing the affinity of the catalytic subunit PRKDC to DNA by 100-fold. The XRCC5/6 dimer is probably involved in stabilizing broken DNA ends and bringing them together. The assembly of the DNA-PK complex to DNA ends is required for the NHEJ ligation step. In association with NAA15, the XRCC5/6 dimer binds to the osteocalcin promoter and activates osteocalcin expression. The XRCC5/6 dimer probably also acts as a 5'-deoxyribose-5-phosphate lyase (5'-dRP lyase), by catalyzing the beta-elimination of the 5' deoxyribose-5-phosphate at an abasic site near double-strand breaks. XRCC5 probably acts as the catalytic subunit of 5'-dRP activity, and allows to 'clean' the termini of abasic sites, a class of nucleotide damage commonly associated with strand breaks, before such broken ends can be joined. The XRCC5/6 dimer together with APEX1 acts as a negative regulator of transcription.
X-ray repair cross-complementing protein 6 (XRCC6, UniProt P12956), EC 3.6.4.-; 4.2.99.-. Single-stranded DNA-dependent ATP-dependent helicase. Has a role in chromosome translocation. The DNA helicase II complex binds preferentially to fork-like ends of double-stranded DNA in a cell cycle-dependent manner. It works in the 3'-5' direction. Binding to DNA may be mediated by XRCC6. Involved in DNA non-homologous end joining (NHEJ) required for double-strand break repair and V(D)J recombination. The XRCC5/6 dimer acts as regulatory subunit of the DNA-dependent protein kinase complex DNA-PK by increasing the affinity of the catalytic subunit PRKDC to DNA by 100-fold. The XRCC5/6 dimer is probably involved in stabilizing broken DNA ends and bringing them together. The assembly of the DNA-PK complex to DNA ends is required for the NHEJ ligation step. Required for osteocalcin gene expression. Probably also acts as a 5'-deoxyribose-5-phosphate lyase (5'-dRP lyase), by catalyzing the beta-elimination of the 5' deoxyribose-5-phosphate at an abasic site near double-strand breaks. 5'-dRP lyase activity allows to 'clean' the termini of abasic sites, a class of nucleotide damage commonly associated with strand breaks, before such broken ends can be joined. The XRCC5/6 dimer together with APEX1 acts as a negative regulator of transcription.

Enzyme or complex: TRF2-Ku complex